# Meta subfamily
Class: enzyme

Members:
calcium/calmodulin dependent protein kinase kinase 1: CAMKK1 (calcium/calmodulin dependent protein kinase kinase 1)
calcium/calmodulin dependent protein kinase kinase 2: CAMKK2 (calcium/calmodulin dependent protein kinase kinase 2)